# Mapk14-Prkcd-Tirap complex
Organism: Mus musculus
Source: CORUM 5.0

Subunits:
Mapk14
Prkcd
Tirap